RAP1 regulon (part 2 of 3)
Candida albicans SC5314, YEASTRACT+

Systematic name: C2_10080W_A
Product: DNA-binding transcription factor
Targets: 5367 genes: 57 with DNA binding evidence, 5365 with expression evidence, 55 with both
Sign: positive means that the factor raises the gene's expression

C1_03330C_A, C1_03510C_A, C1_03660W_A, C1_03690W_A, CIS308, C1_03990W_A, IFD1, C1_04120C_A, C1_04220C_A, C1_04350C_A, C1_04360C_A, C1_04430C_A, C1_04440W_A, C1_04460C_A, C1_04490W_A, C1_04530C_A, C1_04590W_A, NEO1, C1_04790W_A, C1_04800C_A, C1_05220C_A, C1_05250W_A, C1_05270C_A, C1_05330C_A, C1_05380C_A,
C1_05440C_A, C1_05450W_A, C1_05480C_A, C1_05490C_A, C1_05650W_A, C1_05690C_A, C1_05830W_A, C1_05900W_A, C1_05970W_A, C1_05980W_A, C1_06000W_A, QCR10, C1_06190C_A, C1_06300W_A, C1_06350W_A, C1_06400C_A, C1_06560W_A, C1_06670W_A, C1_06720C_A, C1_06750W_A, C1_06840C_A, C1_06870C_A, C1_06970C_A, C1_06980C_A, C1_07040C_A,
C1_07050C_A, C1_07210C_A, C1_07260C_A, C1_07320W_A, C1_07450W_A, C1_07480C_A, C1_07530W_A, C1_07990C_A, C1_08040W_A, C1_08080C_A, C1_08340C_A, C1_08350C_A, C1_08390C_A, C1_08530W_A, C1_08700W_A, C1_08760W_A, C1_08770W_A, C1_08780W_A, C1_08820C_A, C1_08970W_A, MNN47, C1_09210C_A, C1_09220W_A, C1_09240C_A, C1_09300C_A,
C1_09310C_A, C1_09320C_A, C1_09340C_A, C1_09500W_A, C1_09540W_A, C1_09650W_A, RFA3, C1_09710C_A, C1_09770W_A, HNV1, C1_10060C_A, C1_10140C_A, C1_10230C_A, C1_10240C_A, C1_10250C_A, C1_10280C_A, C1_10350C_A, C1_10420C_A, C1_10570C_A, C1_10730W_A, C1_10750C_A, C1_11010C_A, C1_11050W_A, C1_11090C_A, C1_11120C_A,
C1_11140W_A, C1_11150W_A, C1_11200W_A, C1_11250W_A, C1_11260C_A, C1_11320C_A, C1_11510C_A, C1_11530C_A, C1_11560C_A, C1_11580W_A, C1_11610C_A, C1_11670W_A, YSF3, C1_11690W_A, CIS312, C1_12040W_A, C1_12140W_A, C1_12150C_A, C1_12400C_A, C1_12700W_A, C1_12720C_A, C1_13100W_A, C1_13430C_A, C1_13690C_A, C1_13810W_A,
C1_14020W_A, C1_14030W_A, C1_14050C_A, C1_14170W_A, C1_14180W_A, C1_14310W_A, C1_14320C_A, C1_14330W_A, C1_14350W_A, AEP3, LSM5, C1_14430C_A, C1_14450C_A, RPN11, C1_14470W_A, C1_14480W_A, C1_14500C_A, C1_14520W_A, C1_14580C_A, CIS301, C2_00060C_A, C2_00110W_A, C2_00180C_A, C2_00190C_A, PRP18,
C2_00220C_A, C2_00230W_A, C2_00270C_A, C2_00280C_A, C2_00290W_A, C2_00350W_A, C2_00360C_A, C2_00390C_A, C2_00400C_A, C2_00410C_A, C2_00540W_A, C2_00550W_A, C2_00600C_A, C2_00630C_A, C2_00640W_A, C2_00650W_A, C2_00690W_A, C2_00700W_A, C2_00730C_A, C2_00740C_A, C2_00750W_A, C2_00760C_A, C2_00770W_A, C2_00880W_A, C2_00890W_A,
C2_00900W_A, C2_00940W_A, C2_01250W_A, C2_01450C_A, C2_01490C_A, C2_01500W_A, C2_01510C_A, C2_01540W_A, C2_01570W_A, C2_01690W_A, C2_01800W_A, C2_02260W_A, C2_02290C_A, C2_02390W_A, C2_02420C_A, C2_02500W_A, C2_02550C_A, C2_02570W_A, C2_02580W_A, SDH8, C2_02630W_A, BNA32, C2_02650C_A, C2_02660W_A, C2_02700C_A,
ECS3, C2_02750C_A, MUD2, C2_02790C_A, C2_02820C_A, C2_02910W_A, C2_02920W_A, C2_02930C_A, BNA31, C2_03140C_A, C2_03150C_A, C2_03290W_A, C2_03360W_A, C2_03420C_A, C2_03460C_A, C2_03490C_A, C2_03500W_A, C2_03530W_A, C2_03630W_A, MNN41, C2_03760C_A, C2_03780C_A, C2_04090W_A, C2_04110W_A, C2_04170C_A,
CIS303, C2_04410W_A, C2_04450W_A, C2_04490W_A, C2_04830W_A, C2_05040C_A, C2_05060C_A, C2_05170W_A, C2_05480C_A, C2_05490W_A, C2_05510C_A, ECS2, C2_05560W_A, C2_05570C_A, C2_05640W_A, C2_05760C_A, C2_05810W_A, C2_05820W_A, C2_05830C_A, C2_05860C_A, C2_05910W_A, C2_05980C_A, PPX1, C2_06140C_A, YHC1,
C2_06430C_A, C2_06490W_A, C2_06510W_A, C2_06520C_A, C2_06610C_A, C2_06780C_A, C2_06890C_A, C2_06930C_A, C2_06980W_A, C2_06990W_A, C2_07020C_A, HSH49, ZTA1, C2_07080C_A, C2_07220W_A, C2_07240C_A, C2_07280W_A, C2_07290W_A, C2_07360W_A, C2_07410W_A, C2_07430C_A, NAM8, C2_07530C_A, C2_07540W_A, C2_07550W_A,
C2_07580W_A, C2_07610C_A, C2_07620W_A, C2_07630C_A, C2_07720C_A, C2_07760W_A, C2_07790C_A, C2_07810W_A, C2_07840W_A, C2_07980W_A, C2_08030W_A, C2_08060W_A, C2_08090W_A, C2_08100W_A, C2_08170W_A, C2_08260W_A, C2_08330W_A, C2_08340C_A, C2_08380C_A, C2_08580W_A, C2_08700C_A, C2_08770C_A, C2_08830W_A, C2_08850C_A, C2_08920W_A,
C2_08950W_A, C2_08960C_A, C2_09280C_A, C2_09290W_A, C2_09330C_A, C2_09420W_A, C2_09570C_A, C2_09710C_A, C2_09810C_A, C2_09860C_A, C2_09870W_A, C2_09980W_A, C2_10000C_A, C2_10130W_A, ECS1, C2_10170C_A, MIG2, C2_10600W_A, C2_10630W_A, C2_10650W_A, C2_10670W_A, C2_10730W_A, C2_10740C_A, ORC2, C2_10850C_A,
C2_10870W_A, C3_00010C_A, C3_00030C_A, C3_00050C_A, C3_00100W_A, C3_00120W_A, C3_00130C_A, C3_00140W_A, C3_00150W_A, C3_00160C_A, C3_00170C_A, C3_00190W_A, C3_00210C_A, C3_00230C_A, C3_00300W_A, C3_00310C_A, C3_00390W_A, C3_00400C_A, C3_00440W_A, C3_00470W_A, C3_00500C_A, C3_00520W_A, C3_00940W_A, C3_00990C_A, C3_01060W_A,
C3_01180C_A, C3_01230C_A, C3_01310W_A, C3_01420C_A, C3_01510W_A, C3_01610W_A, C3_01780C_A, PAL1, C3_01900C_A, C3_01970C_A, C3_02010C_A, C3_02060W_A, C3_02070C_A, C3_02090C_A, PSP2, C3_02190C_A, C3_02570W_A, C3_02630C_A, C3_02670W_A, C3_02750W_A, C3_02760C_A, C3_02770C_A, C3_02790W_A, C3_02870C_A, C3_02880W_A,
C3_02890C_A, C3_02900W_A, C3_02910W_A, C3_02920W_A, WSS1, C3_02980C_A, C3_02990C_A, C3_03000W_A, C3_03020W_A, C3_03130C_A, C3_03150W_A, C3_03210W_A, MSL5, C3_03330C_A, C3_03340C_A, C3_03440C_A, C3_03460C_A, C3_03530W_A, C3_03560W_A, C3_03570C_A, PHB12, C3_03620C_A, C3_03690W_A, C3_03760W_A, C3_03830W_A,
C3_03860W_A, C3_03920W_A, C3_03980C_A, C3_04130W_A, C3_04150W_A, C3_04190W_A, C3_04210W_A, C3_04260W_A, C3_04330C_A, C3_04350C_A, C3_04410C_A, C3_04460W_A, C3_04620C_A, C3_04700W_A, C3_04720C_A, C3_04730C_A, C3_04740C_A, C3_04750W_A, C3_04800C_A, C3_04840C_A, C3_04870W_A, C3_04920C_A, C3_05080W_A, C3_05110W_A, C3_05150W_A,
C3_05160C_A, C3_05360C_A, C3_05550C_A, C3_05640W_A, C3_05840W_A, C3_05990C_A, C3_06040W_A, C3_06170C_A, C3_06280W_A, C3_06440W_A, C3_06490W_A, C3_06640W_A, C3_06660C_A, C3_06680C_A, C3_06690C_A, C3_06700C_A, C3_06710W_A, C3_06730W_A, C3_06940W_A, C3_07070C_A, C3_07350W_A, C3_07380W_A, C3_07430W_A, C3_07450C_A, C3_07490W_A,
C3_07580W_A, C3_07590W_A, C3_07630C_A, RAD4, C3_07670W_A, C3_07760C_A, C3_07770C_A, C3_07800C_A, C3_07820W_A, C3_07840C_A, C3_07850W_A, C3_07900C_A, C3_07910W_A, C3_07920W_A, C3_07930C_A, C3_07940W_A, VMA6, C4_00030C_A, C4_00050W_A, C4_00060W_A, C4_00070C_A, C4_00080C_A, C4_00170W_A, C4_00260W_A, C4_00290C_A,
C4_00330C_A, C4_00390W_A, C4_00490W_A, C4_00580W_A, C4_00610W_A, C4_00640W_A, C4_00680W_A, C4_00690C_A, C4_00840W_A, C4_00850C_A, C4_00860C_A, C4_01220C_A, C4_01240C_A, C4_01340W_A, C4_01420W_A, C4_01510W_A, C4_01570C_A, C4_01580C_A, C4_01800W_A, C4_01840C_A, C4_01860C_A, C4_01930C_A, C4_01960C_A, C4_02080W_A, C4_02150C_A,
C4_02190C_A, C4_02200C_A, HQD2, C4_02330C_A, C4_02340W_A, PRE7, C4_02570C_A, C4_02580W_A, SLX4, CAC1, C4_02620C_A, C4_02660W_A, C4_02690W_A, C4_02770C_A, C4_02820W_A, C4_02850W_A, C4_02860W_A, C4_02920W_A, C4_02930W_A, C4_03000C_A, MGM1, C4_03160C_A, C4_03200C_A, C4_03230C_A, C4_03460C_A,
C4_03490C_A, C4_03500C_A, C4_03530W_A, C4_03710C_A, C4_03720C_A, C4_04040W_A, C4_04130W_A, C4_04240C_A, C4_04250W_A, C4_04270W_A, C4_04330C_A, C4_04350W_A, C4_04360W_A, SAK1, OMA1, C4_04600C_A, C4_04620C_A, C4_04660C_A, C4_04670C_A, C4_04720W_A, C4_04750W_A, C4_04990C_A, C4_05250W_A, C4_05350W_A, C4_05400C_A,
C4_05590W_A, C4_05630W_A, C4_05640C_A, C4_05730W_A, C4_05740C_A, C4_05850C_A, C4_05870C_A, C4_05900C_A, C4_05970W_A, C4_05980C_A, NUM11, C4_06220C_A, C4_06360C_A, C4_06620C_A, C4_06690C_A, C4_06710W_A, C4_06730C_A, C4_06790W_A, C4_06860C_A, SEM1, C4_06910W_A, MNN46, C4_07000W_A, C4_07010C_A, C4_07020C_A,
C4_07040W_A, C4_07060W_A, C4_07130W_A, C4_07210W_A, C4_07220C_A, C4_07240W_A, C4_07260W_A, C5_00030W_A, C5_00040C_A, C5_00080C_A, C5_00090C_A, C5_00100C_A, C5_00140C_A, C5_00150C_A, C5_00160W_A, C5_00170W_A, C5_00230C_A, C5_00330C_A, C5_00350C_A, C5_00380W_A, UBC13, C5_00750C_A, C5_00790C_A, SET5, C5_01030W_A,
C5_01090C_A, C5_01160C_A, C5_01200W_A, C5_01260W_A, C5_01420W_A, C5_01430C_A, C5_01560C_A, C5_01880C_A, C5_01960C_A, C5_01980C_A, C5_02020C_A, C5_02130W_A, C5_02140C_A, C5_02190C_A, C5_02210W_A, C5_02220C_A, PRE4, BUD32, C5_02480W_A, C5_02690W_A, C5_02800C_A, C5_02830W_A, C5_02920W_A, C5_03030W_A, C5_03040W_A,
C5_03150W_A, C5_03470C_A, C5_03480C_A, C5_03490C_A, C5_03510C_A, C5_03520W_A, C5_03570W_A, C5_03650C_A, C5_03690W_A, C5_03710C_A, C5_03730W_A, C5_03740W_A, C5_03780C_A, C5_03800W_A, C5_03810C_A, C5_03870C_A, C5_03940C_A, C5_04050W_A, CWC25, C5_04260W_A, C5_04320C_A, C5_04330W_A, C5_04350C_A, C5_04470C_A, C5_04480C_A,
C5_04690C_A, C5_04720C_A, C5_04870W_A, C5_04920C_A, C5_04980W_A, C5_05180W_A, C5_05240C_A, PSY4, C5_05350W_A, C5_05440C_A, C5_05460C_A, C5_05510C_A, C6_00080C_A, C6_00120W_A, C6_00170C_A, C6_00180C_A, C6_00190W_A, NUO3, C6_00210W_A, C6_00230W_A, C6_00250W_A, C6_00260W_A, C6_00290W_A, C6_00310W_A, OCT1,
C6_00380C_A, C6_00390W_A, C6_00520W_A, C6_00540W_A, C6_00680C_A, C6_00730W_A, C6_00770C_A, C6_00800C_A, GPX31, AIP5, C6_00920W_A, C6_00930C_A, C6_00980C_A, C6_01400W_A, C6_01420C_A, C6_01490C_A, C6_01590W_A, GBU1, C6_01810W_A, C6_01870C_A, C6_01920C_A, C6_01940W_A, C6_01950C_A, C6_01960W_A, C6_02020C_A,
SLM2, CMI1, C6_02140W_A, C6_02200C_A, C6_02210W_A, C6_02280W_A, C6_02450W_A, C6_02480W_A, C6_02580W_A, C6_02620C_A, C6_02640C_A, C6_02660C_A, C6_02740W_A, C6_02790C_A, C6_02800W_A, C6_02950C_A, C6_02990W_A, C6_03090W_A, C6_03150C_A, C6_03260W_A, C6_03280W_A, C6_03290W_A, C6_03310W_A, C6_03360C_A, C6_03440W_A,
C6_03460W_A, C6_03540W_A, C6_03600C_A, C6_03740W_A, C6_03780C_A, C6_03880W_A, C6_03960W_A, C6_04140C_A, C6_04190C_A, C6_04230W_A, C6_04250W_A, C6_04400W_A, C6_04410C_A, C6_04420W_A, C6_04440C_A, C6_04470C_A, C6_04480C_A, C6_04530C_A, C6_04550C_A, C6_04650W_A, C7_00030W_A, C7_00040C_A, C7_00120W_A, C7_00130W_A, C7_00190W_A,
C7_00240W_A, C7_00260C_A, C7_00270W_A, C7_00300W_A, C7_00330C_A, C7_00340C_A, C7_00450C_A, C7_00580C_A, C7_00600C_A, C7_00610C_A, C7_00630C_A, C7_00880C_A, C7_01010W_A, C7_01040C_A, MSC3, C7_01150W_A, C7_01650W_A, C7_01880C_A, C7_01940C_A, C7_01990C_A, C7_02000C_A, C7_02010C_A, C7_02110W_A, C7_02260W_A, C7_02280W_A,
C7_02350C_A, C7_02360W_A, C7_02370W_A, C7_02420C_A, C7_02430C_A, C7_02460C_A, C7_02850W_A, C7_02920W_A, C7_02960C_A, C7_03140W_A, C7_03150W_A, C7_03240W_A, C7_03280C_A, C7_03460W_A, C7_03470W_A, C7_03580C_A, C7_03730C_A, C7_03860W_A, C7_03880C_A, C7_03890C_A, SSQ1, C7_04060W_A, C7_04070C_A, C7_04080C_A, C7_04090C_A,
C7_04120W_A, C7_04150W_A, C7_04160W_A, C7_04240C_A, C7_04260W_A, C7_04280C_A, SYF2, C7_04310C_A, C7_04320W_A, C7_04340C_A, CAF16, CAN1, CAN2, CAP1, CAS4, CAS5, CCC1, CCH1, CCP1, CCS1, CDA2, CDC13, CDC15, CDC23, CDC34,
CDC46, CDC48, CDC50, CDG1, CDR1, CDR11, CDR2, CDR3, CEK1, CEK2, CET1, CFL2, CFL4, CFL5, CHK1, CHS3, CHT4, CIP1, CIRT4B, CIS2, CLG1, CLN3, CMK1, CM_00220W, CM_00230W,
CM_00240W, CM_00250W, CM_00340W, CNB1, CNH1, CNS1, CNT, COB, COQ3, COX1, COX11, COX13, COX2, COX3A, COX3B, COX4, COX5, COX8, CPA1, CPA2, CPR3, CPR6, CPY1, CRD2, CRH12,
CRL1, CRP1, CRZ1, CR_00040C_A, CR_00060C_A, CR_00090C_A, CR_00110W_A, CR_00160C_A, CR_00220W_A, CR_00270C_A, CR_00290W_A, CR_00310C_A, CR_00420W_A, CR_00650W_A, CR_00660W_A, CAB3, CR_01090W_A, CR_01130W_A, CR_01220W_A, CR_01340W_A, CR_01350C_A, CR_01410C_A, CR_01420W_A, CR_01440C_A, CR_01600C_A,
CR_01770C_A, CR_01790C_A, BIO4, BIO3, CR_02030C_A, CR_02340W_A, CR_02440W_A, CR_02460W_A, CR_02470W_A, CR_02510W_A, CR_02780W_A, ATG13, CR_02930W_A, CR_02970C_A, CR_03000C_A, DOM34, CR_03080C_A, CR_03110W_A, CR_03120W_A, CR_03190C_A, CR_03200C_A, CR_03230W_A, CR_03300C_A, CR_03350C_A, CR_03440W_A,
CR_03480W_A, CR_03510W_A, CR_03520C_A, CR_03530W_A, CR_03560W_A, CR_03590C_A, CR_03620C_A, CR_03670W_A, CR_03690W_A, CR_03870W_A, CR_03980W_A, CR_04120C_A, CR_04150W_A, ARP5, CR_04220C_A, RON1, CR_04270C_A, CR_04350C_A, CR_04460C_A, CR_04490C_A, CR_04870C_A, CR_04970C_A, CIS305, CR_05030W_A, CIS304,
CR_05440W_A, CR_05460W_A, CR_05470C_A, CR_05540C_A, CR_05750W_A, CR_05760C_A, CR_05860W_A, CR_05880W_A, CR_06010W_A, CR_06040W_A, CR_06090W_A, CR_06100C_A, CR_06270W_A, CR_06290C_A, CR_06310W_A, CR_06550C_A, YBH3, CR_06580W_A, CR_07160C_A, CR_07170W_A, CR_07190W_A, CR_07200W_A, CR_07220C_A, CR_07250C_A, CR_07300W_A,
CR_07370W_A, CR_07480W_A, CR_07740W_A, CR_07820W_A, CR_07870W_A, CR_07910C_A, CR_07920W_A, CR_07940W_A, CR_08040W_A, CR_08050C_A, CR_08080W_A, CR_08200C_A, CR_08280W_A, CR_08300C_A, CR_08310C_A, CR_08330W_A, CR_08350W_A, CR_08380C_A, CR_08400C_A, CR_08410W_A, CR_08430W_A, CR_08470W_A, CR_08650C_A, CR_08670C_A, CR_08680C_A,
CR_08880C_A, SLP3, CR_09040W_A, CR_09050C_A, CR_09100C_A, CR_09390C_A, CR_09610C_A, CR_09700W_A, CR_09930W_A, CR_09940W_A, CR_10200W_A, CR_10230W_A, CR_10310W_A, CR_10440W_A, CR_10460W_A, CR_10530W_A, CR_10640W_A, CR_10760C_A, CR_10770W_A, CR_10810C_A, CSA2, CSC25, CSH1, CSH3, CSM3,
CSP1, CSP2, CST5, CTA1, CTA2, CTA24, CTA26, CTA3, CTA4, CTF1, CTF18, CTR1, CTR2, CUE5, CUP1, CYB2, CYP5, CYS3, CYT2, CZF1, DAC1, DAK2, DAL1, DAL4, DAL5,
DAL7, DAL8, DAL9, DAO1, DAP1, DCC1, DDI1, DDR48, DED1, DEF1, DEM1, DES1, DFG5, DIP5, DJP1, DNA2, DOA1, DOA4, DOS2, DOT5, DTD2, DUG3, DUR1,2, DUR3, DUR35,
DUR4, DUR7, DUS4, DYN1, EAF6, EAP1, EBP1, EBP7, ECE1, ECI1, ECM14, ECM15, ECM17, ECM22, ECM29, ECM38, ECM42, EFG1, EFH1, EHT1, EMC9, ENA2, ENA21, EPL1, ERO1,
ERV1, ESS1, ETR1, EXG2, FAA2, FAA2-1, FAA2-3, FAA21, FAB1, FAD2, FAL1, FAR1, FAT1, FAV3, FBP1, FCY24, FESUR1, FET31, FET99, FGR10, FGR12, FGR2, FGR22, FGR24, FGR3,
FGR32, FGR47, FGR51, FIG1, FMO1, FMP27, FMP45, FOX2, FOX3, FRE3, FRP5, FRP6, FTR2, FUM11, FUM12, FUR1, FUR4, FUS1, GAC2, GAL4, GAP2, GAP4, GAP5, GAP6, GAT1,
GCA1, GDH3, GDI1, GDS1, GIT1, GLE1, GLG2, GLO2, GLO3, GLT1, GNP1, GPD2, GPH1, GPM2, GPR1, GPT1, GPX1, GRE2, GRR1, GRX1, GST1, GST2, GST3, GSY1, GTT11,
GTT12, GUT1, GYP5, GYP7, HAC1, HAL21, HAL9, HAT2, HEM13, HEM15, HEX1, HEX3, HGT10, HGT13, HGT14, HGT18, HGT19, HGT20, HGT8, HHT1, HIP1, HIR1, HIS3, HNM4, HNT1,
HOM2, HOS1, HOS3, HPA2, HPC2, HRK1, HRT1, HSE1, HSP21, HST6, HWP2, HXK1, HXK2, HYR1, HYU1, ICL1, IDH2, IDP2, IFA14, IFA4, IFD6, IFF11, IFF3, IFF4, IFF5,
IFF6, IFF8, IFF9, IFG3, IFK2, IFM1, IFM3, IFR1, IFR2, IFU5, IHD1, IME2, INO1, INO2, INO4, IPT1, IRA2, IRO1, IRR1, IRS4, ISC1, IST2, KAR4, KCH1, KGD1,
KGD2, KIN2, KIN3, KIP4, KIS1, KOG1, KRE1, KRE5, KRE9, KSR1, LAB5, LAP3, LDG3, LEU2, LEU3, LEU42, LEU5, LIP1, LIP2, LIP3, LIP4, LIP7, LIP9, LKH1, LPD1,
LPG20, LPI9, LSC1, LSC2, LYS12, LYS143, MAE1, MAL2, MAS1, MBF1, MCA1, MCI4, MCR1, MDH1-3, MDJ1, MDR1, MDS3, MEC1, MEC3, MEP1, MEP2, MET1, MET10, MET13, MET3,
MEU1, MGM101, MHP1, MIH1, MIM1, MKC1, MLH1, MLH3, MMD1, MMS22, MNN1, MNN4, MNR2, MPH1, MRF1, MRP8, MRV2, MRV4, MRV5, MRV6, MRV8, MSH2, MSK1, MSN5, MSS11,
MST1, MTG1, MTLA2, MTM1, MTR2, MUB1, MUC1, MUM2, MUP1, MUQ1, MVD, MXR1, NAB3, NAD1, NAD2, NAD3, NAD4, NAD5, NAG1, NAG4, NAG6, NAP1, NBN1, NBP2, NBP35,
NCE103, NCR1, NCS2, NDT80, NGT1, NHX1, NIK1, NIT3, NOT4, NOT5, NPL3, NPR1, NSP1, NTH1, NUO2, NUP, NUP159, OAC1, OFI1, OFR1, OGG1, OLE1, OLE2, OP4, OPI1,
OPT1, OPT2, OPT3, OPT4, OPT5, OPT7, OPT8, OPY2, ORF298, OSM1, OYE22, OYE23, OYE32, PAN1, PBR1, PCK1, PDA1, PDC11, PDC12, PDC2, PDE1, PDS5, PDX3, PEP7, PEP8,
PEX13, PEX19, PEX4, PEX5, PEX7, PFK1, PFK2, PFY1, PGA11, PGA12, PGA13, PGA17, PGA19, PGA22, PGA23, PGA25, PGA27, PGA28, PGA30, PGA31, PGA33, PGA37, PGA39, PGA41, PGA42,
PGA44, PGA48, PGA52, PGA55, PGA57, PGA58, PGA60, PHB1, PHHB, PHM7, PHO114, PHO15, PHO23, PHO8, PHO84, PHO85, PHO89, PHR1, PHR3, PIF1, PIKA, PIM1, PIN3, PIR1, PLB1,
PLB2, PLB5, PLC2, PMC1, PNG2, PNP1, POB3, POL2, POL3, POL93, POP4, POT1, POT1-2, POX1, POX18, PPE1, PPH3, PR26, PRA1, PRB1, PRC2, PRC3, PRD1, PRE1, PRE10,
PRE2, PRE3, PRE5, PRE6, PRE9, PRK1, PRM1, PRM9, PRN1, PRN2, PRN3, PRN4, PRP13, PRP22, PRP5, PRP8, PRS5, PRX1, PRY1, PSA2, PSD1, PSF2, PSO2, PSP1, PST2,
PTC1, PTC5, PTC7, PTK2, PTR2, PTR22, PUP1, PUP2, PUP3, PUS4, PUT2, PWP2, QCR8, QCR9, QDR3, RAD1, RAD10, RAD14, RAD16, RAD18, RAD3, RAD32, RAD50, RAD51, RAD52,
RAD7, RAS2, RBK1, RBR1, RBR2, RBT1, RBT7, RCA1, RCT1, RDH54, RDN18, RDN25, RDN5, REP1, RER2, REV3, RFA1, RFA2, RFC1, RFX1, RFX2, RGA2, RGD3, RHR2, RIB1,
RIB3, RIB4, RIB5, RIM101, RIM21, RIM9, RIT1, RIX7, RLM1, RNR21, RNR22, RNR3, RNY11, ROA1, ROB1, RPN10, RPN2, RPN3, RPN4, RPN5, RPN8, RPO41, RPR1, RPR2, RPS27A,
RPT1, RPT2, RPT4, RPT5, RPT6, RRD1, RRNL, RRNS, RSM22, RTA2, RTA3, RTG1, RUB1, RVS161, SAC7, SAM35, SAP1, SAP10, SAP2, SAP30, SAP4, SAP5, SAP6, SAP7, SAP99,
SBA1, SCL1, SCR1, SCT2, SCW4, SDH1, SDS22, SDS24, SEC12, SEC13, SEC2, SEC6, SEH1, SEN1, SEN2, SER2, SFH5, SFL1, SFL2, SFP1, SFT2, SFU1, SGS1, SGT1, SGT2,
SHP1, SHY1, SIP5, SKI8, SKN1, SKN2, SKN7, SKO1, SKP1, SMC6, SMF3, SMI1, SMP2, SMT3, SNF7, SNR52, SOD1, SOD2, SOD3, SOD4, SOD5, SOF1, SOG2, SOK1, SOU1,
SOU2, SPL1, SPO1, SPO72, SPR1, SPR3, SPS20, SPT5, SPT6, SRO77, SRP101, SRV2, SSK1, SSK2, SST2, SSU1, SSU72, SSY1, STE13, STE50, STF2, STP1, STV1, SUA71, SUA72,
SUL2, SWE1, SYG1, TAC1, TAF4, TAR1, TAZ1, TCO89, TEL1, TERT, TES15, TFG1, TFS1, THI20, THI4, THI6, TIP120, TLO1, TLO10, TLO11, TLO13, TLO16, TLO34, TLO4, TLO5,
TLO7, TLO8, TOK1, TOM1, TOR1, TPI1, TPK2, TPO2, TPO4, TPS1, TPS2, TPT1, TRA1, TRP1, TRR1, TRY3, TRY6, TSA1, TSM1, TTR1, TUP1, TUS1, TYR1, UBA4, UBC15,
UBC8, UBI4, UBP6, UBR1, UFE1, UGA1, UGA2, UGA4, UGT51C1, ULP3, UME6, URA1, URA6, USO6, UTP8, VID21, VID27, VMA10, VPS1, VPS13, VPS2, VPS20, VPS21, VPS23, VPS27,
VPS28, VPS36, VPS41, VPS53, VPS70, VRP1, VTC4, WOR2, WSC1, WSC4, XOG1, XUT1, XYL2, YCF1, YCP4, YHM2, YIM1, YKU80, YMC2, YME1, YMX6, YOR1, YPD1, YPT1, YPT52,
YPT53, YTA6, YTH1, ZCF10, ZCF2, ZCF22, ZCF24, ZCF25, ZCF26, ZCF29, ZCF30, ZCF31, ZCF35, ZCF38, ZCF4, ZCF5, ZCF9, ZDS1, ZRT101, ZRT2, tA(AGC)1, tA(AGC)2, tA(AGC)3, tA(AGC)4, tA(AGC)5,
tA(UGC)1, tA(UGC)2, tC(GCA)2, tD(GUC)6, tD(GUC)8mt, tE(UUC)1, tE(UUC)7, tE(UUC)8mt, tE(UUC)9mt, tF(GAA)1, tF(GAA)2, tF(GAA)3, tF(GAA)5, tG(CCC)1, tG(GCC)1, tG(GCC)4, tG(GCC)5, tG(UCC)1, tH(GUG)1, tH(GUG)3, tH(GUG)4mt, tH(GUG)5mt, tI(AAU)4, tI(AAU)5, tI(GAU)1mt,
tI(UAU)1, tK(CUU)1, tK(CUU)2, tK(UUU)2, tK(UUU)3, tL(AAG)1, tL(AAG)2, tL(CAA)1, tL(CAA)2, tL(CAA)3, tL(CAA)4, tL(CAA)5, tL(CAA)6, tL(UAA)1, tL(UAA)2, tL(UAA)3, tL(UAA)5, tL(UAA)6mt, tL(UAA)7mt, tL(UAG)1mt, tM(CAU)1, tM(CAU)2, tM(CAU)3, tM(CAU)5mt, tN(GUU)1,
tN(GUU)2, tN(GUU)3, tN(GUU)4, tP(AGG)1, tP(UGG)1, tP(UGG)2, tP(UGG)3, tP(UGG)4, tP(UGG)5, tQ(UUG)1, tQ(UUG)3, tQ(UUG)4, tQ(UUG)5, tR(ACG)1, tR(ACG)2, tR(CCG)1, tR(CCU)1, tR(UCU)1, tR(UCU)2, tR(UCU)5, tS(AGA)1, tS(AGA)2, tS(AGA)4, tS(CAG)1, tS(CGA)1,
tS(GCU)2, tS(GCU)3mt, tS(UGA)2, tS(UGA)3, tS(UGA)4mt, tT(AGU)1, tT(CGU)1, tT(UGU)1, tT(UGU)2, tT(UGU)3mt, tT(UGU)4mt, tV(AAC)3, tV(AAC)4, tV(AAC)5, tV(AAC)6, tV(UAC)1, tW(CCA)1, tW(CCA)2, tY(GUA)1, tY(GUA)2, tY(GUA)3, tY(GUA)4, tY(GUA)5mt, tY(GUA)6mt

RNA-seq analysis - WT vs TF Deletion (indirect evidence; PMID 40265929). Strain SC5314. Condition: Cultured in YPD medium with 400 micromolar of iron chelator bathophenanthrolinedisulfonic acid (BPS) for 24 h, and subsequently cultured in YPD medium with 200 micromolar of BPS for 5 h (low iron environment). Transcription factor gene deletion. Genes positively regulated (1153):
AAF1, AAP1, AAT1, AAT22, ABP2, ACE2, ACH1, ACO1, ACO2, ADAEC, ADE12, ADE4, ADE8, ADH2, ADH3, ADH4, ADR1, AFG1, AFT2, AGA1, AGC1, AGP2, AHA1, AHP1, AHR1,
ALD5, ALD6, ALI1, ALK8, ALS3, ALT1, AMN1, AMS1, ANT1, ARA1, ARE2, ARG3, ARG83, ARL3, ARO10, ARO9, ARP2, ARP4, ASH1, ASR1, ASR2, ASR3, ATC1, ATG9, ATM1,
ATO10, ATO2, ATX1, AXL1, BCR1, BDF1, BEM1, BET4, BGL22, BIO32, BMT1, BMT4, BMT7, BMT8, BMT9, BRG1, BUD16, BUD2, BUL1, BUR2, C1_00410C_A, TSC13, C1_01130W_A, GAC1, C1_01250W_A,
C1_01290C_A, C1_01300W_A, C1_01620C_A, C1_01630W_A, C1_02040C_A, C1_02090C_A, C1_02100W_A, C1_02160W_A, C1_02210W_A, C1_02220C_A, C1_02500W_A, C1_02690C_A, PMP5, C1_02780W_A, C1_02800W_A, C1_03280W_A, C1_03400W_A, C1_03470C_A, C1_03830C_A, C1_03870C_A, CIS308, C1_03920C_A, NUE2, C1_03940W_A, C1_03960C_A,
IFD1, C1_04030W_A, C1_04090C_A, C1_04110W_A, C1_04150C_A, C1_04160C_A, C1_04180W_A, BST1, C1_04200C_A, C1_04270C_A, C1_04280C_A, C1_04350C_A, C1_04580C_A, REC8, C1_04700C_A, C1_04720W_A, C1_04840C_A, C1_04850C_A, C1_04930C_A, C1_04940C_A, C1_04970W_A, C1_05120W_A, C1_05160C_A, C1_05180C_A, C1_05190C_A,
C1_05200C_A, C1_05220C_A, C1_05320C_A, C1_05330C_A, C1_05440C_A, C1_05450W_A, C1_05540C_A, C1_05930C_A, SKY1, C1_06190C_A, C1_06200W_A, C1_06360W_A, C1_06430C_A, C1_06630W_A, C1_06660W_A, C1_06670W_A, C1_06700W_A, C1_06820W_A, C1_06860W_A, C1_06980C_A, RTT102, C1_07220W_A, C1_07640C_A, C1_07690C_A, C1_07810C_A,
C1_07820W_A, C1_07860W_A, C1_07980C_A, C1_07990C_A, C1_08040W_A, NUO4, C1_08350C_A, C1_08730W_A, C1_08770W_A, C1_08890C_A, C1_08900W_A, C1_08960W_A, C1_08970W_A, C1_09020W_A, C1_09060C_A, C1_09070W_A, C1_09540W_A, C1_09700W_A, HNV1, C1_10060C_A, C1_10170W_A, C1_10310W_A, C1_10320W_A, C1_10330C_A, C1_10340W_A,
C1_10360C_A, C1_10710C_A, C1_11140W_A, C1_11180C_A, C1_11200W_A, C1_11320C_A, C1_11510C_A, C1_11670W_A, YSF3, C1_11690W_A, CIS312, C1_11720W_A, C1_11800C_A, C1_11850W_A, C1_11930W_A, CWP419, C1_12350W_A, C1_12370W_A, C1_12470W_A, C1_12670C_A, C1_12830C_A, C1_13130C_A, C1_13250W_A, C1_13260W_A, C1_13270W_A,
C1_13280C_A, CGA1, C1_13490C_A, C1_13650C_A, C1_14060W_A, C1_14090W_A, C1_14180W_A, C1_14320C_A, C1_14330W_A, C2_00180C_A, C2_00600C_A, C2_00730C_A, C2_01220W_A, RPN9, C2_01540W_A, C2_01630W_A, C2_01680C_A, C2_01730W_A, C2_01740C_A, C2_01750C_A, C2_01760C_A, C2_01900C_A, C2_01930C_A, C2_01960C_A, C2_02050C_A,
ZRT3, C2_02550C_A, C2_02570W_A, BNA32, BNA31, C2_02960C_A, C2_03110W_A, C2_03210W_A, C2_03700W_A, MNN41, C2_03970W_A, C2_04000C_A, C2_04070C_A, C2_04080W_A, C2_04180C_A, C2_04340C_A, CIS303, C2_04480W_A, C2_04500W_A, C2_04620W_A, C2_04730W_A, C2_05060C_A, C2_05130W_A, C2_05160C_A, C2_05380W_A,
C2_05860C_A, C2_05910W_A, C2_06440C_A, CIS302, C2_06560W_A, C2_06570C_A, SKY2, C2_06620W_A, C2_06630C_A, C2_06650C_A, C2_06660W_A, C2_06800C_A, C2_06890C_A, C2_07180W_A, C2_07370W_A, C2_07440C_A, C2_07620W_A, C2_07630C_A, C2_07640W_A, C2_07710W_A, C2_07790C_A, C2_07840W_A, C2_08090W_A, C2_08150W_A, C2_08160C_A,
C2_08200W_A, C2_08320C_A, C2_08330W_A, C2_08340C_A, C2_08630C_A, C2_08660C_A, C2_08690C_A, C2_08830W_A, IRF1, C2_09000C_A, C2_09070C_A, C2_09160W_A, C2_09240C_A, C2_09420W_A, C2_09590C_A, C2_09850C_A, C2_09860C_A, C2_09880C_A, C2_09910C_A, C2_09930W_A, C2_09960W_A, C2_09970C_A, C2_09980W_A, C2_10020C_A, C2_10060C_A,
PPR7, C2_10130W_A, C2_10300C_A, C2_10650W_A, C2_10680W_A, C3_00230C_A, C3_00360W_A, EIS1, C3_01020W_A, C3_01070C_A, C3_01100W_A, C3_01180C_A, C3_01190C_A, C3_01260C_A, C3_01620W_A, C3_01640C_A, C3_01660W_A, C3_01680C_A, C3_01900C_A, C3_02140C_A, C3_02210C_A, C3_02620C_A, C3_02630C_A, C3_02660W_A, C3_02870C_A,
BET5, C3_03070W_A, C3_03370C_A, C3_03380W_A, C3_03460C_A, C3_03470W_A, C3_03510C_A, C3_03570C_A, C3_03680W_A, C3_03980C_A, C3_04650W_A, C3_04730C_A, C3_04840C_A, NUS1, C3_05250C_A, C3_05280C_A, C3_05290C_A, C3_05300C_A, C3_05320W_A, C3_05380W_A, C3_05410W_A, C3_05450C_A, C3_05510W_A, C3_05820W_A, C3_06520C_A,
C3_06530W_A, C3_06540C_A, C3_06550C_A, C3_06860C_A, IML3, C3_06950W_A, C3_06970W_A, C3_07030C_A, C3_07070C_A, C3_07100C_A, C3_07110W_A, C3_07170C_A, C3_07370W_A, C3_07460W_A, C3_07540C_A, C3_07550C_A, C4_00190W_A, C4_00770C_A, C4_00920C_A, C4_01020C_A, C4_01130C_A, C4_01290W_A, C4_01310W_A, C4_01560C_A, C4_01630C_A,
C4_01640C_A, C4_01720C_A, C4_01910W_A, C4_02160C_A, HQD2, C4_02400C_A, C4_02420C_A, C4_02430W_A, C4_02460W_A, C4_02510W_A, C4_02520C_A, C4_02620C_A, C4_02660W_A, C4_02670W_A, C4_03050C_A, C4_03190W_A, C4_03300C_A, CPD2, C4_03480C_A, C4_03500C_A, C4_03760W_A, C4_04040W_A, C4_04160W_A, C4_04190C_A, C4_04200C_A,
C4_04360W_A, C4_04560C_A, C4_04760C_A, C4_04860W_A, C4_05160C_A, C4_05310W_A, C4_05360C_A, C4_05580C_A, C4_06280C_A, C4_06420W_A, CCJ1, C4_06640C_A, C4_07000W_A, C4_07020C_A, C5_00380W_A, C5_00390C_A, C5_00400C_A, DNF2, C5_01070C_A, C5_01260W_A, C5_01350W_A, C5_01530C_A, C5_01870W_A, C5_01990W_A, C5_02110W_A,
SRG1, C5_02560C_A, C5_02690W_A, HIR2, C5_03000C_A, SNU66, C5_03040W_A, RUT1, C5_03110C_A, C5_03170C_A, C5_03260C_A, C5_03300C_A, C5_03440W_A, C5_03770C_A, C5_03950W_A, C5_03980W_A, C5_04030W_A, C5_04290C_A, C5_04380C_A, C5_04460C_A, C5_04480C_A, C5_04960W_A, C6_00290W_A, C6_00490W_A, C6_00560W_A,
C6_00760W_A, C6_00810C_A, GPX31, C6_00890W_A, C6_00900C_A, C6_00920W_A, C6_00930C_A, C6_00940C_A, C6_01220C_A, C6_01360W_A, C6_01370W_A, C6_01450C_A, C6_01470W_A, C6_01520W_A, PMP1, C6_01560W_A, C6_01620W_A, C6_01810W_A, C6_02210W_A, C6_02290C_A, C6_02300C_A, C6_02310W_A, C6_02330W_A, C6_02380W_A, C6_02430W_A,
C6_02490C_A, C6_02530C_A, C6_02560W_A, C6_02980C_A, C6_03050C_A, C6_03240W_A, C6_03330C_A, C6_03380W_A, C6_03420W_A, C6_03600C_A, C6_03730C_A, C6_03740W_A, C6_03880W_A, C6_04180W_A, C6_04190C_A, C6_04340W_A, C7_00350C_A, C7_00380W_A, C7_00410C_A, C7_00780W_A, GDA100, C7_00880C_A, MSC3, C7_01130C_A, C7_01500W_A,
C7_01510W_A, C7_01670W_A, C7_01680C_A, C7_01710W_A, C7_01740C_A, MCP1, C7_01940C_A, C7_02090C_A, C7_02190W_A, C7_02220C_A, C7_02280W_A, C7_02290W_A, C7_02360W_A, C7_02520W_A, C7_02530C_A, C7_03030W_A, C7_03040W_A, C7_03210W_A, C7_03230C_A, C7_03260C_A, C7_03350C_A, C7_03760W_A, C7_03830C_A, C7_03840W_A, C7_03850W_A,
C7_04070C_A, CAG1, CAN2, CAP1, CAP4, CAR1, CAR2, CAT1, CAT2, CBK1, CBP1, CCC1, CCC2, CCP1, CDC5, CDG1, CDR4, CDS1, CFL1, CFL4, CFL5, CHL4, CHT2, CHT3, CIS2,
CIT1, CKA1, COI1, COX7, CPA2, CPY1, CRG1, CRP1, CR_00310C_A, CR_00380W_A, CR_00470W_A, CR_00530W_A, CR_00570W_A, VHR1, CR_00810W_A, CR_01220W_A, CR_01260W_A, CR_01280C_A, CR_01320C_A, GPI15, CR_02120C_A, CR_02260C_A, CR_02270C_A, CR_02500W_A, CR_02510W_A,
CR_02620C_A, CR_02680W_A, CR_02880W_A, CR_03240C_A, CR_03250C_A, CR_03260W_A, VHT1, CR_03470W_A, CR_03580C_A, CR_03690W_A, CR_03710C_A, CR_03860C_A, CR_04760C_A, CR_04770C_A, CR_04870C_A, CR_05330W_A, CR_05370W_A, CR_05680C_A, CR_06020W_A, CR_06060W_A, CR_06070W_A, CR_06090W_A, CR_06100C_A, CR_06140W_A, CR_06170W_A,
CR_06220C_A, CR_06450W_A, CR_06500C_A, ICE2, CR_06650C_A, CR_06680C_A, CR_06770C_A, CR_06780W_A, CR_06790C_A, CR_06820W_A, CR_06840W_A, CR_06870C_A, ORC5, CR_07110C_A, CR_07120C_A, CR_07220C_A, CR_07640C_A, CR_07820W_A, CR_07830C_A, CR_07840C_A, CR_08080W_A, CR_08260C_A, CR_08270W_A, CR_08280W_A, CR_08290W_A,
CR_08300C_A, CR_08310C_A, CR_08410W_A, CR_08420W_A, CR_08440W_A, CR_08740W_A, CR_08830W_A, CR_08880C_A, CR_08900C_A, CR_08920W_A, CR_08930C_A, SLP3, CR_09010C_A, CR_09060W_A, CR_09070C_A, CR_09090C_A, CR_09100C_A, CR_09110C_A, CR_09140C_A, CR_09150W_A, CR_09190C_A, CR_09230C_A, CR_09240C_A, CR_09460C_A, CR_09490W_A,
CR_09500C_A, CR_09510C_A, CR_09530C_A, CR_09560C_A, CR_09570W_A, CR_09580C_A, CR_09590W_A, CR_09610C_A, CR_09620C_A, CR_09640C_A, CR_09660W_A, CR_09670C_A, CR_09750C_A, CR_09840C_A, GNP2, CR_09990W_A, CR_10020C_A, CR_10060W_A, CR_10120C_A, CR_10130W_A, CR_10140W_A, CR_10190C_A, CR_10230W_A, CR_10280W_A, CR_10290C_A,
CR_10390W_A, CR_10420W_A, VPS3, CR_10800C_A, CSA2, CSO99, CSP1, CTA7, CTA8, CTA9, CTF1, CTM1, CTN1, CTN3, CTP1, CUP1, CUP9, CWC22, CYB5, CYC1, CYK3, DAD3, DAL52, DAP2, DBF2,
DBR1, DCC1, DDR48, DEF1, DIP5, DLD1, DLD2, DOT6, DRE2, DSE1, EAF3, ECE1, ECM7, ENA2, ERB1, ERD1, ERG11, ERG13, ERG20, ERG25, ERG251, ERG28, ERG4, ERG9, FAA4,
FAD1, FAV2, FCR1, FCR3, FCY24, FESUR1, FET31, FGR29, FGR34, FGR41, FGR46, FLC3, FLU1, FMA1, FMO2, FRE10, FRP3, FRP5, GAC2, GAD1, GAL1, GAL10, GAL102, GAL7, GAP1,
GAP2, GAP4, GCA1, GCA2, GCN4, GCS1, GCV2, GCY1, GDH2, GIT1, GIT2, GIT3, GIT4, GLC7, GLN1, GLT1, GLX3, GNP3, GOR1, GPD1, GPD2, GPX1, GRE3, GRF10, GRP2,
GYP8, GZF3, HAL9, HAP2, HAP3, HAP41, HAP42, HAP43, HAT1, HBR2, HCH1, HEM14, HEM3, HFL2, HGT1, HGT10, HGT12, HGT13, HGT14, HGT17, HGT19, HGT2, HGT20, HGT3, HGT4,
HGT5, HGT6, HGT8, HHF1, HHF22, HHO1, HHT2, HHT21, HMG1, HMS1, HMX1, HNM4, HNT1, HOF1, HOL4, HOS3, HRT2, HSP104, HSP12, HSP21, HSP30, HSP31, HSP70, HSP78, HSP90,
HST3, HST6, HTA1, HTA2, HTB1, HWP1, HXT5, HYR3, HYR4, ICL1, IDP2, IFD3, IFE1, IFK2, IFR2, ILV3, ILV5, IME2, INO1, IPK1, IPL1, IQG1, IRE1, ISA1, IST2,
ISU1, ITR1, JEN1, KAR2, KAR9, KIN3, KIP2, KTR2, LEU1, LEU42, LIG1, LIP2, LIP7, LIP8, LPG20, LYS22, LYS4, LYS5, MAF1, MAL31, MCM1, MCR1, MDH1, MDH1-1, MDJ1,
MDM34, MDS3, MED1, MED14, MED22, MED5, MET15, MET28, MIA40, MIG1, MIH1, MLS1, MNN12, MNN13, MNN2, MNN24, MNN4, MNN45, MOH1, MON2, MPS1, MRPL3, MRS4, MRS7, MRV3,
MSH3, MSI3, MSN4, MSS51, MTM1, NAG4, NAR1, NCE102, NGT1, NHX1, NIT2, NOP14, NOT3, NPL4, NTH1, NUO1, OPT1, ORM1, PCD1, PCL7, PDK2, PDR16, PEX1, PEX13, PEX17,
PEX22, PEX3, PFK26, PGA15, PGA17, PGA18, PGA23, PGA30, PGA31, PGA32, PGA38, PGA42, PGA53, PGA59, PGA6, PGA62, PHM7, PHO100, PHO112, PHO88, PIL1, PIR1, PLB4.5, PLB5, POR1,
POS5, POX1, PRE8, PRN1, PRN3, PRN4, PRO3, PRP3, PRR2, PSP1, PST1, PTP2, PTP3, PTR3, PUT1, PUT2, PUT4, QDR1, QDR2, RAD32, RAP1, RBR1, RCK2, RDN5, RFG1,
RGS2, RGT1, RHD3, RIB1, RIM2, RMT2, RNY11, ROA1, ROD1, RPB8, RPM2, RPN4, RPN7, RPO21, RPP1, RPR1, RPS27A, RRD1, RRN11, RRP8, RSM22, RSN1, RSR1, SAL6, SAP5,
SAP7, SAP99, SBA1, SCW11, SDS22, SEC20, SEC5, SEF2, SEN15, SEN2, SEO1, SFC1, SFH5, SFP1, SGE1, SHM1, SHM2, SIS1, SIT1, SIT4, SIW14, SKN2, SKO1, SLY41, SMF12,
SMM1, SMP3, SNG3, SNM1, SNQ2, SNR52, SNR6, SNU114, SNZ1, SOD4, SOU1, SOU2, SPT7, SSA2, SSH1, SSN6, STB3, STB5, STE18, STI1, STP2, STR2, SUC1, SUN41, SUR7,
SUT1, SVF1, SYG1, SYS3, TAL1, TBF1, TBP1, TCC1, TEF4, TEN1, TFB3, THI13, TIM23, TKL1, TNA1, TOS1, TPO3, TRS20, TRX1, TRY4, TRY5, TYE7, UGA1, UGA11, UGA32,
UGA33, UTP15, UTP5, VCX1, VMA5, VPH1, VRG4, WAL1, WAR1, WH11, WHI3, WOR4, WSC4, YAF9, YDC1, YDJ1, YKE2, YMX6, YOR1, YPT53, YSA1, YTA6, YVC1, YWP1, ZCF1,
ZCF10, ZCF17, ZCF2, ZCF22, ZCF27, ZCF3, ZCF39, ZCF4, ZRT2, ZWF1, tA(UGC)1, tC(GCA)1, tD(GUC)5, tE(UUC)1, tE(UUC)3, tE(UUC)4, tE(UUC)5, tF(GAA)2, tF(GAA)3, tF(GAA)4, tG(CCC)1, tG(GCC)1, tG(GCC)3, tG(GCC)4, tG(GCC)5,
tG(GCC)6, tH(GUG)1, tH(GUG)3, tI(AAU)5, tK(UUU)2, tK(UUU)5, tL(AAG)1, tL(AAG)2, tL(CAA)3, tN(GUU)1, tP(UGG)2, tP(UGG)3, tP(UGG)4, tP(UGG)5, tQ(CUG)1, tR(ACG)1, tR(ACG)2, tR(CCG)1, tR(UCU)2, tR(UCU)4, tV(AAC)4, tV(AAC)5, tV(AAC)6, tW(CCA)1, tW(CCA)2,
tY(GUA)1, tY(GUA)2, tY(GUA)4

RNA-seq analysis - WT vs TF Deletion (indirect evidence; PMID 40265929). Strain SC5314. Condition: Cultured in YPD medium with 400 micromolar of iron chelator bathophenanthrolinedisulfonic acid (BPS) for 24 h, and subsequently cultured in YPD medium with 200 micromolar of BPS for 5 h (low iron environment). Transcription factor gene deletion. Genes negatively regulated (1059):
AAH1, ABD1, ABP1, ACC1, ACP1, ADH5, ADO1, VIP1, AIP2, AKL1, AKR1, ALA1, ALK2, AMO1, AOX2, APC1, APE2, APM1, APN1, APS3, ARC1, ARC15, ARD, ARF1, ARG11,
